Organism: Escherichia coli O157:H7

Member: S-adenosylmethionine:tRNA ribosyltransferase-isomerase, gene queA (Z0504), UniProt P0A7G0, EC 2.4.99.17
  7-aminomethyl-7-carbaguanosine(34) in tRNA + S-adenosyl-L-methionine = epoxyqueuosine(34) in tRNA + adenine + L-methionine + 2 H(+) [RHEA:32155]
  Location: Cytoplasm
  Evidence for the pathway: by sequence model
Member: NADPH-dependent 7-cyano-7-deazaguanine reductase, gene queF (Z4111), UniProt Q8X6S9, EC 1.7.1.13
  7-aminomethyl-7-carbaguanine + 2 NADP(+) = 7-cyano-7-carbaguanine + 2 NADPH + 3 H(+) [RHEA:13409]
  Location: Cytoplasm
  Function: Catalyzes the NADPH-dependent reduction of 7-cyano-7-deazaguanine (preQ0) to 7-aminomethyl-7-deazaguanine (preQ1).
  Evidence for the pathway: by sequence model
Member: Queuine tRNA-ribosyltransferase, gene tgt (Z0505), UniProt P0A849, EC 2.4.2.29
  7-aminomethyl-7-carbaguanine + guanosine(34) in tRNA = 7-aminomethyl-7-carbaguanosine(34) in tRNA + guanine [RHEA:24104]
  Cofactors: Zn(2+)
  Evidence for the pathway: by sequence model

Pathway: tRNA-queuosine biosynthesis (trna modification) in Escherichia coli O157:H7.
